Curated chemical-gene interactions, Comparative Toxicogenomics Database
Organism: Rattus norvegicus

The compound affects the phosphorylation of protein:
- Mapk1, Mapk3 (PMID 11779033)

The compound affects the expression of mRNA:
- Fos (PMID 11779033)

Effects on cell and tissue processes:
- the compound results in increased apoptotic process, in Pituitary Gland, Cell Line, Tumor (PMID 16556441)
- the compound affects calcium-mediated signaling, in Aorta, Muscle, Smooth, Vascular, Cell Line (PMID 11779033)
- the compound affects cell cycle, in Aorta, Muscle, Smooth, Vascular, Cell Line (PMID 11779033)
- the compound results in decreased cell population proliferation, in Aorta, Muscle, Smooth, Vascular, Cell Line (PMID 11779033)
- the compound results in decreased monoatomic ion transport, in Pituitary Gland, Cell Line, Tumor (PMID 16556441)
- the compound results in decreased regulation of blood pressure, in Cardiovascular System (PMID 19633451, 2592038)
- the compound promotes the reaction [Acetylcholine results in increased vasodilation], in Femoral Artery (PMID 19633451)

Compound: Indapamide (MeSH D007190)
